Purine Nucleotide Degradation

ModelSEED biochemistry holds 70 reactions in this class.

Broader classes: Nucleoside and Nucleotide Degradation; Degradation/Utilization/Assimilation

Narrower classes: Adenosine Nucleotide Degradation; Guanosine Nucleotide Degradation; L-serine Degradation

Pathways whose reactions all fall in this class (23):
- acetate and ATP formation from acetyl-CoA I (2 reactions)
- adenosine nucleotides degradation I (12 reactions)
- adenosine nucleotides degradation II (5 reactions)
- adenosine nucleotides degradation III (1 reactions)
- formate oxidation to CO2 (1 reactions)
- glycine biosynthesis I (2 reactions)
- glycine degradation (Stickland reaction) (3 reactions)
- guanosine nucleotides degradation I (6 reactions)
- guanosine nucleotides degradation II (6 reactions)
- guanosine nucleotides degradation III (4 reactions)
- inosine 5'-phosphate degradation (4 reactions)
- L-serine degradation (3 reactions)
- pseudouridine degradation (2 reactions)
- purine deoxyribonucleosides degradation I (7 reactions)
- purine deoxyribonucleosides degradation II (5 reactions)
- purine nucleobases degradation I (anaerobic) (24 reactions)
- purine nucleobases degradation II (anaerobic) (33 reactions)
- purine nucleotides degradation I (plants) (18 reactions)
- purine nucleotides degradation II (aerobic) (11 reactions)
- purine ribonucleosides degradation (6 reactions)
- pyruvate fermentation to acetate I (4 reactions)
- pyruvate fermentation to acetate VII (4 reactions)
- superpathway of guanosine nucleotides degradation (plants) (10 reactions)